Reaction: L-glutamine zwitterion (CHEBI:58359) + hydron (CHEBI:15378) + 2-oxoglutarate(2-) (CHEBI:16810) + NADPH(4-) (CHEBI:57783) => NADP(3-) (CHEBI:58349) + 2 L-glutamate(1-) (CHEBI:29985)

Catalytic residues:
- Cys37 (Cys1 in PDB 1ea0 chain A, CATH 3.60.20.10), N-term: proton acceptor, proton donor
- Gly268 (Gly232 in PDB 1ea0 chain A, CATH 3.60.20.10), main-N: electrostatic stabiliser, hydrogen bond donor
- Glu922 (Glu886 in PDB 1ea0 chain A, CATH 3.20.20.70): proton acceptor, proton donor, proton relay
- Asn267 (Asn231 in PDB 1ea0 chain A, CATH 3.60.20.10): electrostatic stabiliser, hydrogen bond donor
- Cys37 (Cys1 in PDB 1ea0 chain A, CATH 3.60.20.10): covalently attached, hydrogen bond acceptor, hydrogen bond donor, nucleofuge, nucleophile, proton acceptor, proton donor
- Met515 (Met479 in PDB 1ea0 chain A, CATH 3.20.20.70): single electron acceptor, single electron donor, single electron relay
- Lys973 (Lys937 in PDB 1ea0 chain A, CATH 3.20.20.70): electrostatic stabiliser

Mechanism proposal 1 (rating 3 of 3): NADP reduces the FAD cofactor. A single electron is transferred from FAD, via the iron-sulfur clusters and Met479 to the FMN cofactor. A second single electron is transferred from FAD, via the iron-sulfur clusters and Met479 to the FMN cofactor. The N-terminus of Cys1 deprotonates water, which deprotonates the thiol group of Cys1, initiating a nucleophilic attack on the amide carbon in an addition reaction. The oxyanion initiates an elimination that cleaves ammonia from the bound L-glutamine substrate. Ammonia deprotonates water, which deprotonates the N-terminus of Cys1. The N-terminus of Cys1 deprotonates water, which initiates a nucleophilic attack on the carbonyl carbon of the covalently bound intermediate in an addition reaction. The oxyanion initiates an elimination that cleaves the C-S bond, the thiolate of Cys1 deprotonates water, which deprotonates the N-terminus of Cys1. Ammonia initiates a nucleophilic attack on the C2 of 2-oxoglutarate in an addition reaction. Water is produced through an intramolecular elimination forming the 2-iminoglutarate intermediate. FMN donates a hydride to the 2-iminoglutarate intermediate.
Step 1. NADP reduces the FAD cofactor. It is not yet clear exactly how this step occurs and what residues, if any, are involved
Step 2. The FMN is in the synthase domain. A single electron is transferred from FAD, via the iron-sulfur clusters and Met479 to the FMN cofactor. Studies suggest that the 2-oxoglutarate substrate needs to bind before the electron transfer can occur [PMID:11331018]. This is the first of two single electron transfers. The identity of the proton donors/acceptors is currently unclear.
Step 3. The FMN is in the synthase domain. A second single electron is transferred from FAD, via the iron-sulfur clusters and Met479 to the FMN cofactor.
Step 4. This reaction occurs in the glutaminase domain. The N-terminus of Cys1 deprotonates water, which deprotonates the thiol group of Cys1, initiating a nucleophilic attack on the amide carbon in an addition reaction. The N-terminus of Cys1 may also directly deprotonate the thiol group of Cys1 and not involve a water molecule.
Step 5. This reaction occurs in the glutaminase domain. The oxyanion initiates an elimination that cleaves ammonia from the bound L-glutamine substrate. Ammonia deprotonates water, which deprotonates the N-terminus of Cys1.
Step 6. This reaction occurs in the glutaminase domain. The N-terminus of Cys1 deprotonates water, which initiates a nucleophilic attack on the carbonyl carbon of the covalently bound intermediate in an addition reaction.
Step 7. This reaction occurs in the glutaminase domain. The oxyanion initiates an elimination that cleaves the C-S bond, the thiolate of Cys1 deprotonates water, which deprotonates the N-terminus of Cys1.
Step 8. This reaction occurs in the synthase domain. Ammonia initiates a nucleophilic attack on the C2 of 2-oxoglutarate in an addition reaction.
Step 9. This reaction occurs in the synthase domain. Water is produced through an intramolecular elimination forming the 2-iminoglutarate intermediate.
Step 10. This reaction occurs in the synthase domain. FMN donates a hydride to the 2-iminoglutarate intermediate. The observation of reduction of FMN by the L-glutamate product without the formation of a semiquinone species suggests that the 2-iminoglutarate reduction occurs by direct hydride transfer from the reduced FMN cofactor [PMID:18421771]. It is unclear where the proton comes from, one suggestion is Glu886, although it has also been suggested that the ammonia channel is filled by water, and so water could act as the general acid [PMID:18421771].
Chemical components: bimolecular nucleophilic addition, native state of cofactor regenerated, enzyme-substrate complex formation, overall product formed, native state of enzyme regenerated, hydride transfer, proton relay, enzyme-substrate complex cleavage, unimolecular elimination by the conjugate base, intermediate collapse, redox reaction, deamination, cofactor used, electron relay, overall reactant used, intermediate formation, proton transfer, intramolecular elimination
References: (PMID:11188694); (PMID:18421771); (PMID:11331018); (PMID:12818206); (PMID:15581577); (PMID:16143853)

The enzyme is glutamate synthase (NADPH) (EC 1.4.1.13), M-CSA entry 304. Reference protein: gltB (Q05755) of Azospirillum brasilense.
Binds FMN, FAD, 2 [4Fe-4S] clusters and 1 [3Fe-4S] cluster. The protein is composed of two subunits, alpha and beta. The alpha subunit is composed of two domains, one hydrolysing L-glutamine to ammonia and L-glutamate, the other combining the produced ammonia with 2-oxoglutarate to produce a second molecule of L-glutamate (cf. EC 1.4.1.4, glutamate dehydrogenase [NADP+]). The ammonia is channelled through a 31 Å channel in the active protein. This entry represents the alpha subunit reaction. Glutamine hydrolysis is absent (or negligible) in the absence of the other substrates. The enzyme also catalyses the oxidation of NADPH, the ammonia-dependent synthesis of glutamate from 2-oxoglutarate and ammonia and the oxidation of L-glutamate in the presence of iodonitrotetrazolium salts, the latter two of which only occur at high pH. There is still much to be determined with respect to the mechanism of this enzyme [PMID:18421771] as well as how the cross-control of the synthase and glutaminase activities occurs with such precision. This enzyme utilises three iron-sulfur clusters (two Fe4S4 and one Fe3S4) as well as FMN and FAD as cofactors.
